SQSTM1 mediates retention of KEAP1 into p62 bodies (Human).
GO-CAM causal activity model. Organism: Homo sapiens.

Activities:
1. molecular condensate scaffold activity, enabled by SQSTM1 [PMID 29343546, PMID 29507397]
   occurs in: cytosol [PMID 29343546, PMID 29507397]
   part of: membraneless organelle assembly (part of cellular response to stress) [PMID 29343546, PMID 29507397]
   directly positively regulates (+) step 3 (SQSTM1 protein sequestering activity) [PMID 29343546, PMID 29507397]
2. protein serine/threonine kinase activity, enabled by ULK1 [PMID 37306101]
   input: SQSTM1 [PMID 37306101]
   part of: cellular response to stress [PMID 25891078]
   directly positively regulates (+) step 3 (SQSTM1 protein sequestering activity) [PMID 37306101]
3. protein sequestering activity, enabled by SQSTM1 [PMID 37306101]
   input: KEAP1 [PMID 37306101]
   occurs in: cytosol [PMID 37306101]
   part of: cellular response to stress [PMID 37802024]
   directly negatively regulates (-) step 4 (KEAP1 ubiquitin-like ligase-substrate adaptor activity) [PMID 37306101]
4. ubiquitin-like ligase-substrate adaptor activity, enabled by KEAP1 [PMID 15572695]
   input: NFE2L2 [PMID 15572695]
   part of: ubiquitin-dependent protein catabolic process [PMID 15572695]

Gene products: KEAP1, NFE2L2, SQSTM1, ULK1